Ligand: ARF4
Organism: Homo sapiens
Protein name: ADP-ribosylation factor 4

Receptors in cell-cell communication lists:
1. EGFR (Epidermal growth factor receptor): listed by CellTalkDB, OmniPath ligrecextra; PMID 22004728, 12446727